MNXR157999: H4phosphoethanolaminyltransferase,endoplasmicreticulum

Reaction: Diacylglycerol(plasmodium,C18:2,C18:2) + Mannosyl,phosphoethanolaminyl,trimannosyl-glucosaminyl-acylphosphatidyl inositol(plasmodium,C18:0,C18:1,C16:0) = Tetramannosyl-glucosaminyl-acylphosphatidyl inositol(plasmodium,C18:0,C18:1,C16:0) + Phosphatidyl ethanolamine(plasmodium,C18:2,C18:2)
Not balanced or not checked.

The same reaction in each source database:
- BiGG H4ET4er_18_2_18_2 (H4phosphoethanolaminyltransferase,endoplasmicreticulum): Diacylglycerol(plasmodium,C18:2,C18:2) + Mannosyl,phosphoethanolaminyl,trimannosyl-glucosaminyl-acylphosphatidyl inositol(plasmodium,C18:0,C18:1,C16:0) = Phosphatidyl ethanolamine(plasmodium,C18:2,C18:2) + Tetramannosyl-glucosaminyl-acylphosphatidyl inositol(plasmodium,C18:0,C18:1,C16:0)
